Curated chemical-gene interactions, Comparative Toxicogenomics Database
Organism: Rattus norvegicus

Effects on cell and tissue processes:
- the compound inhibits the reaction [Norepinephrine results in increased vasoconstriction], in Aorta (PMID 11596272)
- the compound inhibits the reaction [Norepinephrine results in increased vasoconstriction], in Renal Artery (PMID 11596272)

Compound: sertindole (MeSH C066304)
